Reaction: H(+) (MNXM1) [side 1] + ADP (MNXM40333) [side 1] + erythromycin E (MNXM737674) [side 2] + phosphate (MNXM9) [side 1] = ATP (MNXM3) [side 1] + erythromycin E (MNXM737674) [side 1] + H2O (WATER) [side 1]
Mass and charge balanced. Transport between compartments.

The same reaction in each source database:
- ModelSEED: H2O [inside] + ATP [inside] + Erythromycin E [inside] = ADP [inside] + Phosphate [inside] + H+ [inside] + Erythromycin E [outside]

Names: xenobiotic-transporting ATPase; 3.6.3.44-RXN.ce.metaexp.CPD-13807_CPD-13807; ATP phosphohydrolase (steroid-exporting); ATP phosphohydrolase (xenobiotic-exporting); MDR protein; P-glycoprotein; PDR protein; multidrug-resistance protein; pleiotropic-drug-resistance protein; steroid-transporting ATPase
EC numbers: 3.6.3.44 (Transferred entry: 7.6.2.2)
Source identifiers: ModelSEED rxn18758
MetaNetX MNXR175061
